Pathway: L-methionine biosynthesis via de novo pathway
Organism: Mycobacterium sp. (strain MCS)

Class: Amino-acid biosynthesis

Sub-pathway: O-acetyl-L-homoserine from L-homoserine
Step 1 of 1: Homoserine O-acetyltransferase, gene metXA (Mmcs_1207), UniProt Q1BCR5, EC 2.3.1.31
  L-homoserine + acetyl-CoA = O-acetyl-L-homoserine + CoA [RHEA:13701]
  Location: Cytoplasm
  Evidence for the pathway: by sequence model
